RAB21
Organism: Homo sapiens

Complexes listed under this subunit:
- RAB21 x2 [PDB; PDB:1z08, PDB:1yzt, PDB:1yzu]